# GEMIN4 mutation
KEGG variant 50628v1, Homo sapiens
Type: Loss of function
Gene: GEMIN4  gem nuclear organelle associated protein 4

Variations:
mutations; OmimVar: 606969

Networks:
Spliceosome (nt06547)

Diseases:
Neurodevelopmental disorder with microcephaly, cataracts, and renal abnormalities (H02986)

References:
Patel N et al. Novel phenotypes and loci identified through clinical genomics approaches to pediatric cataract. Hum Genet 136:205-225 (2017) doi:10.1007/s00439-016-1747-6
